Pathway: L-isoleucine biosynthesis
Organism: Acinetobacter baumannii (strain ACICU)

Class: Amino-acid biosynthesis

Sub-pathway: L-isoleucine from 2-oxobutanoate
Step 2 of 4: Ketol-acid reductoisomerase (NADP(+)), gene ilvC (ACICU_00553), UniProt B2HTC8, EC 1.1.1.86
  (2R)-2,3-dihydroxy-3-methylbutanoate + NADP(+) = (2S)-2-acetolactate + NADPH + H(+) [RHEA:22068]
  (2R,3R)-2,3-dihydroxy-3-methylpentanoate + NADP(+) = (S)-2-ethyl-2-hydroxy-3-oxobutanoate + NADPH + H(+) [RHEA:13493]
  Cofactors: Mg(2+)
  Function: Involved in the biosynthesis of branched-chain amino acids (BCAA). Catalyzes an alkyl-migration followed by a ketol-acid reduction of (S)-2-acetolactate (S2AL) to yield (R)-2,3-dihydroxy-isovalerate. In the isomerase reaction, S2AL is rearranged via a Mg-dependent methyl migration to produce 3-hydroxy-3-methyl-2-ketobutyrate (HMKB). In the reductase reaction, this 2-ketoacid undergoes a metal-dependent reduction by NADPH to yield (R)-2,3-dihydroxy-isovalerate.
  Evidence for the pathway: by sequence model
Step 3 of 4: Dihydroxy-acid dehydratase, gene ilvD (ACICU_03654), UniProt B2I2H6, EC 4.2.1.9
  (2R)-2,3-dihydroxy-3-methylbutanoate => 3-methyl-2-oxobutanoate + H2O [RHEA:24809]
  (2R,3R)-2,3-dihydroxy-3-methylpentanoate => (S)-3-methyl-2-oxopentanoate + H2O [RHEA:27694]
  Cofactors: [2Fe-2S] cluster, Mg(2+)
  Evidence for the pathway: by sequence model
